Relations of Homo sapiens SLC39A6 in Comparative Toxicogenomics Database, through Pathway Commons
This database curates links between chemicals and genes. Its gene-to-gene pairs are inferred by rule, often only because both genes are linked to the same chemical, so the cited papers may not show a direct effect.

SLC39A6 catalyses a step that precedes the step catalysed by IL1A [PMID 2458983, 12839489, 17126599, 18272141].
SLC39A6 changes the state of A1BG [PMID 12839489, 17126599, 18272141, 23896426]; A2M [PMID 12839489, 17126599, 18272141, 23896426]; ADRB2 [PMID 11752207, 12839489, 16567806, 17126599, 18272141]; AGT [PMID 12839489, 17126599, 18272141, 23896426]; AHSG [PMID 12839489, 17126599, 18272141, 23896426]; ALB [PMID 12839489, 17034863, 17126599, 18272141, 23896426]; ALDOA [PMID 12839489, 14534351, 17126599, 18272141]; ALG2 [PMID 12839489, 17126599, 18272141, 18997320]; AMBP [PMID 12839489, 17126599, 18272141, 23896426]; APCS [PMID 12839489, 17126599, 18272141, 23896426]; APLP1 [PMID 12839489, 17126599, 18272141, 24855651]; APLP2 [PMID 12839489, 17126599, 18272141, 24855651]; APOA1 [PMID 12839489, 17126599, 18272141, 23896426]; APOA2 [PMID 12839489, 17126599, 18272141, 23896426]; APOA4 [PMID 12839489, 17126599, 18272141, 23896426]; APOB [PMID 12839489, 17126599, 18272141, 23896426]; APOE [PMID 12839489, 17126599, 18272141, 23896426]; APOL1 [PMID 12839489, 17126599, 18272141, 23896426]; APP [PMID 12839489, 15699049, 16266835, 16325427, 16404590, 16648635 and 6 more]; ARNT [PMID 11739637, 12839489, 17126599, 18272141]; ASPA [PMID 12839489, 17027983, 17126599, 17194761, 18272141]; ATXN3 [PMID 12839489, 17126599, 17300980, 18272141]; BDKRB1 [PMID 11880373, 12839489, 17126599, 18272141]; BID [PMID 12839489, 16606632, 17126599, 18272141]; C1QB [PMID 12839489, 17126599, 18272141, 23896426].
SLC39A6 changes the state of C1QC [PMID 12839489, 17126599, 18272141, 23896426]; C1R [PMID 12839489, 17126599, 18272141, 23896426]; C1S [PMID 12839489, 17126599, 18272141, 23896426]; C3 [PMID 12839489, 17126599, 18272141, 23896426]; C4B [PMID 12839489, 17126599, 18272141, 23896426]; C4BPA [PMID 12839489, 17126599, 18272141, 23896426]; C4BPB [PMID 12839489, 17126599, 18272141, 23896426]; C5 [PMID 12839489, 17126599, 18272141, 23896426]; C6 [PMID 12839489, 17126599, 18272141, 23896426]; C8A [PMID 12839489, 17126599, 18272141, 23896426]; C8B [PMID 12839489, 17126599, 18272141, 23896426]; C8G [PMID 12839489, 17126599, 18272141, 23896426]; CASP3 [PMID 12839489, 16472982, 16799065, 17126599, 18272141, 19887557 and 1 more]; CASP9 [PMID 12839489, 17126599, 18272141, 29115570]; CCS [PMID 12839489, 15736924, 17126599, 18272141]; CDH1 [PMID 12839489, 16844947, 17126599, 18272141]; CFB [PMID 12839489, 17126599, 18272141, 23896426]; CFH [PMID 12839489, 17126599, 18272141, 23896426]; CFI [PMID 12839489, 17126599, 18272141, 23896426]; CLU [PMID 12839489, 17126599, 18272141, 23896426]; CP [PMID 12839489, 17126599, 18272141, 23896426]; CPN1 [PMID 12839489, 17126599, 18272141, 23896426]; CPN2 [PMID 12839489, 17126599, 18272141, 23896426]; CSNK2A1 [PMID 12839489, 17126599, 18272141, 22317921]; CTNNB1 [PMID 12839489, 16844947, 17126599, 18272141].
SLC39A6 changes the state of CXCL8 [PMID 12839489, 16606632, 17126599, 18272141, 30635848]; DCD [PMID 12839489, 17126599, 18272141, 23896426]; DSP [PMID 12839489, 17126599, 18272141, 23896426]; EEF1A1 [PMID 12839489, 14534351, 17126599, 18272141]; ENO1 [PMID 12839489, 14534351, 17126599, 18272141]; ESR1 [PMID 12839489, 14640689, 17126599, 18272141]; F12 [PMID 12839489, 17126599, 18272141, 23896426]; F13B [PMID 12839489, 17126599, 18272141, 23896426]; F2 [PMID 12839489, 17126599, 18272141, 23896426]; FCN3 [PMID 12839489, 17126599, 18272141, 23896426]; FGA [PMID 12839489, 17126599, 18272141, 23896426]; FN1 [PMID 12839489, 17126599, 18272141, 23896426]; GAPDH [PMID 12839489, 14534351, 17126599, 18272141]; GCLC [PMID 12839489, 17126599, 18272141]; GH1 [PMID 12839489, 12915731, 17126599, 18272141]; GLRA1 [PMID 12839489, 16842826, 17126599, 18272141]; GSN [PMID 12839489, 17126599, 18272141, 23896426]; HBA1 [PMID 12839489, 17126599, 18272141, 23896426]; HBA2 [PMID 12839489, 17126599, 18272141, 23896426]; HBB [PMID 12839489, 17126599, 18272141, 23896426]; HBEGF [PMID 12839489, 12972402, 17126599, 18272141]; HDAC1 [PMID 12839489, 16439135, 17126599, 18272141]; HDAC4 [PMID 12839489, 16439135, 17126599, 18272141]; HDAC8 [PMID 12839489, 16681389, 17126599, 18272141]; HIF1A [PMID 11739637, 12839489, 17126599, 18272141].
SLC39A6 changes the state of HMOX1 [PMID 12839489, 17126599, 17244614, 18272141]; HP [PMID 12839489, 17126599, 18272141, 23896426]; HPR [PMID 12839489, 17126599, 18272141, 23896426]; HPX [PMID 12839489, 17126599, 18272141, 23896426]; HRG [PMID 12839489, 17126599, 18272141, 23896426]; HRNR [PMID 12839489, 17126599, 18272141, 23896426]; HSF1 [PMID 12839489, 16460681, 17126599, 17244614, 18272141]; HSPA1A [PMID 12839489, 16460681, 17126599, 17244614, 18272141]; ICAM1 [PMID 12839489, 16606632, 17126599, 18272141]; IFNG [PMID 12839489, 17126599, 17150331, 18272141]; IGF1 [PMID 9648927, 12839489, 17126599, 18272141]; IGF1R [PMID 9648927, 12839489, 17126599, 18272141]; IGF2 [PMID 9648927, 12839489, 17126599, 18272141]; IGFALS [PMID 12839489, 17126599, 18272141, 23896426]; IGH [PMID 12839489, 17126599, 18272141, 23896426]; IGHA1 [PMID 12839489, 17126599, 18272141, 23896426]; IGHG1 [PMID 12839489, 17126599, 18272141, 23896426]; IGHG4 [PMID 12839489, 17126599, 18272141, 23896426]; IGHM [PMID 12839489, 17126599, 18272141, 23896426]; IGK [PMID 12839489, 17126599, 18272141, 23896426]; IGKV1-17 [PMID 12839489, 17126599, 18272141, 23896426]; IGKV3-20 [PMID 12839489, 17126599, 18272141, 23896426]; IGKV3D-15 [PMID 12839489, 17126599, 18272141, 23896426]; IGL [PMID 12839489, 17126599, 18272141, 23896426]; IGLV3-21 [PMID 12839489, 17126599, 18272141, 23896426].
SLC39A6 changes the state of IKBKB [PMID 12839489, 17029595, 17126599, 18272141]; IL10 [PMID 12839489, 17126599, 17150331, 18272141]; IL1B [PMID 2107032, 8980878, 9368606, 12839489, 17126599, 18272141]; IL3 [PMID 1530641, 12839489, 17126599, 18272141]; IL6 [PMID 12839489, 16606632, 17126599, 18272141]; IL6ST [PMID 12839489, 16606632, 17126599, 18272141]; INS [PMID 12839489, 16362452, 16969698, 17126599, 18272141]; ITIH1 [PMID 12839489, 17126599, 18272141, 23896426]; ITIH2 [PMID 12839489, 17126599, 18272141, 23896426]; ITIH3 [PMID 12839489, 17126599, 18272141, 23896426]; ITIH4 [PMID 12839489, 17126599, 18272141, 23896426]; JCHAIN [PMID 12839489, 17126599, 18272141, 23896426]; JUP [PMID 12839489, 17126599, 18272141, 23896426]; KLK3 [PMID 12839489, 17126599, 17253189, 18272141]; KLKB1 [PMID 12839489, 17126599, 18272141, 23896426]; KNG1 [PMID 12839489, 17126599, 18272141, 23896426]; KRT1 [PMID 12839489, 17126599, 18272141, 23896426]; KRT10 [PMID 12839489, 17126599, 18272141, 23896426]; KRT14 [PMID 12839489, 17126599, 18272141, 23896426]; KRT16 [PMID 12839489, 17126599, 18272141, 23896426]; KRT2 [PMID 12839489, 17126599, 18272141, 23896426]; KRT5 [PMID 12839489, 17126599, 18272141, 23896426]; KRT6A [PMID 12839489, 17126599, 18272141, 23896426]; KRT9 [PMID 12839489, 17126599, 18272141, 23896426]; LATS1 [PMID 12839489, 17126599, 18272141, 35027733].
SLC39A6 changes the state of LATS2 [PMID 12839489, 17126599, 18272141, 35027733]; LBP [PMID 12839489, 17126599, 18272141, 23896426]; MDM2 [PMID 12839489, 16965791, 17126599, 18272141]; MDM4 [PMID 12839489, 16965791, 17126599, 18272141]; MGMT [PMID 12549918, 12839489, 12974631, 17126599, 18272141]; MID1 [PMID 12839489, 16529770, 17126599, 18272141]; MMP3 [PMID 12839489, 12972402, 17126599, 18272141]; MMP9 [PMID 12839489, 16606632, 17126599, 17137715, 18272141]; MT1A [PMID 10364181, 10548558, 10610721, 10681536, 11301334, 12032886 and 19 more]; MT2A [PMID 1459136, 10364181, 10610721, 10681536, 10716985, 10830841 and 21 more]; MT3 [PMID 10364181, 10610721, 10681536, 11087412, 11301334, 11994011 and 30 more]; MTF1 [PMID 1459136, 12839489, 16460681, 17126599, 18272141, 21883094]; NFKBIA [PMID 12839489, 17029595, 17126599, 18272141]; NME1 [PMID 12839489, 14534351, 17126599, 18272141]; ORM2 [PMID 12839489, 17126599, 18272141, 23896426]; P4HB [PMID 12839489, 14534351, 17126599, 18272141]; PARP1 [PMID 12839489, 15966574, 16472982, 16799065, 17126599, 18272141 and 7 more]; PDIA3 [PMID 12839489, 14534351, 17126599, 18272141]; PGLYRP2 [PMID 12839489, 14506276, 17126599, 18272141, 23896426]; PLG [PMID 12839489, 17126599, 18272141, 23896426]; PON1 [PMID 12839489, 17126599, 18272141, 23896426]; PRDX1 [PMID 12839489, 14534351, 17126599, 18272141]; PRLR [PMID 12839489, 12915731, 17126599, 18272141]; PSPH [PMID 12839489, 14534351, 17126599, 18272141]; PTK2 [PMID 12107073, 12839489, 15966574, 17126599, 18272141, 22523284 and 3 more].
SLC39A6 changes the state of PZP [PMID 12839489, 17126599, 18272141, 23896426]; S100A2 [PMID 12839489, 17050004, 17126599, 17239974, 18272141]; S100A7 [PMID 12839489, 17126599, 18272141, 23896426]; S100A8 [PMID 12839489, 17050004, 17126599, 18272141]; S100A9 [PMID 12839489, 17050004, 17126599, 18272141]; SELENOP [PMID 12839489, 17126599, 18272141, 23896426]; SEMG1 [PMID 12839489, 16582407, 17126599, 18272141]; SEMG2 [PMID 12839489, 17126599, 17253189, 18272141]; SERPINA1 [PMID 12839489, 17126599, 18272141, 23896426]; SERPINA3 [PMID 12839489, 17126599, 18272141, 23896426]; SERPINA4 [PMID 12839489, 17126599, 18272141, 23896426]; SERPINA5 [PMID 12839489, 17126599, 17253189, 18272141]; SERPINA6 [PMID 12839489, 17126599, 18272141, 23896426]; SERPIND1 [PMID 12839489, 17126599, 18272141, 23896426]; SHBG [PMID 12839489, 17126599, 18272141, 23896426]; SIVA1 [PMID 12839489, 16683188, 17126599, 18272141]; SLC15A1 [PMID 12839489, 17126599, 18272141, 21712612]; SLC39A7 [PMID 12839489, 17126599, 18272141, 22317921]; SLC5A1 [PMID 12839489, 17126599, 18272141, 20073493]; SOD1 [PMID 12839489, 16583143, 17126599, 17888947, 18272141, 19325915 and 1 more]; SP1 [PMID 12839489, 17126599, 18272141, 20073493]; TF [PMID 12839489, 17034863, 17126599, 18272141, 23896426]; TNF [PMID 2107032, 8980878, 12839489, 17126599, 18272141, 22171008]; TNFAIP3 [PMID 12839489, 17126599, 18272141, 21035309]; TP53 [PMID 12839489, 16768444, 16909841, 17126599, 17327663, 18272141].
SLC39A6 changes the state of TP73 [PMID 12839489, 17126599, 17170001, 18272141]; TPI1 [PMID 12839489, 14534351, 17126599, 18272141]; TRAF1 [PMID 12839489, 17126599, 18272141, 21035309]; TTR [PMID 12839489, 17126599, 17630783, 18272141, 23896426]; TUFM [PMID 12839489, 14534351, 17126599, 18272141]; VEGFA [PMID 12839489, 16606632, 17126599, 18272141]; VTN [PMID 12839489, 17126599, 18272141, 23896426]; XPA [PMID 10783332, 12839489, 15265038, 17126599, 17512921, 18272141 and 1 more].
SLC39A6 controls expression of BAX [PMID 19887557]; BCL2 [PMID 19887557]; BCL2L1 [PMID 19887557].
SLC39A6 has its expression controlled by NOG [PMID 27188386].
SLC39A6 has its state changed by OGA.
SLC39A6 is affected by 17beta-estradiol [PMID 16514628]; CGP 52608 [PMID 28238834]; FR900359 [PMID 37730182]; N(alpha)-methyl-L-tryptophan [PMID 31054353]; N,N,N',N'-tetrakis(2-pyridylmethyl)ethylenediamine [PMID 19887557]; Nicotine [PMID 16949557]; Zinc deficiency [PMID 19887557]; acrylamide [PMID 32763439]; afimoxifene [PMID 16514628]; aflatoxin B1 [PMID 20106945, 27153756]; arsenite(3-) [PMID 23974009]; benzo[a]pyrene [PMID 22228805, 23735875, 32234424]; benzo[a]pyrene diol epoxide I [PMID 26238291]; bisphenol A [PMID 26363213]; calcitriol [PMID 20089671]; copper(II) sulfate [PMID 19549813]; cyclosporin A [PMID 20106945]; dicrotophos [PMID 28302478]; dorsomorphin [PMID 27188386]; doxorubicin [PMID 29803840]; enzyme inhibitor [PMID 23301498]; fulvestrant [PMID 16514628]; geldanamycin [PMID 26705709]; ochratoxin A [PMID 30559759]; panobinostat [PMID 26272509].
SLC39A6 is affected by paracetamol [PMID 19420014, 29067470]; raloxifene hydrochloride [PMID 16514628]; torcetrapib [PMID 23228038]; trichostatin A [PMID 19887557, 24935251, 26272509, 27188386]; valproic acid [PMID 23179753, 24383497, 24935251, 25979313, 26272509, 27188386 and 1 more]; zearalenone [PMID 28965971].
SLC39A6 is in a complex with RORA.